# KMT2D
Type: protein
Organism: Homo sapiens
Identifier: O14686
Protein name: Histone-lysine N-methyltransferase 2D

Curated causal relations that act on it:
- PAX7 (Paired box protein Pax-7) up-regulates KMT2D by binding; target in MLL2 complex.
  Evidence (PMID 22863532; Homo sapiens): Carm1 specifically methylates multiple arginines in the n-terminus of pax7. Methylated pax7 directly binds the c-terminal cleavage forms of the trithorax proteins mll1/2 resulting in the recruitment of the ash2l:mll1/2:wdr5:rbbp5 histone h3k4 methyltransferase complex to regulatory enhancers and the proximal promoter of myf5.
- Ub:E2 (complex: E2 conjugating enzyme, Ubiquitin) up-regulates the activity of KMT2D by ubiquitination.
  Evidence (PMID 34199813; Homo sapiens): The ubiquitination process is mediated sequentially by three classes of enzymes consisting of a Ub-activating enzyme E1, a Ub-conjugating enzyme E2, and a Ub ligase E3. Ub is first activated by E1 in an adenosine 5′-triphosphate (ATP)-dependent manner t
- SGK1 (Serine/threonine-protein kinase Sgk1) down-regulates the activity of KMT2D by phosphorylation at Ser1331 (RGRARLKsTASSIET).
  Evidence (PMID 30943409; Homo sapiens, HEK-293T cell): Elevated SGK1, in turn, phosphorylates KMT2D, suppressing its function, leading to a loss of methylation of lysine 4 on histone H3 (H3K4) and a repressive chromatin state at ER loci to attenuate ER activity.